Max: innate immunity interactions
Curated in InnateDB. Organism: Mus musculus.

Max interacts with Irf9 (physical association; Irf9 dna). electrophoretic mobility supershift assay, fibroblast, connective tissue, PMID 9207073
Max interacts with Myc (physical association). coimmunoprecipitation, epithelial cell, mammary epithelium, PMID 17471507; coimmunoprecipitation, PMID 15361884; two hybrid, PMID 9528857